A KEGG ortholog group

Functional classification:
KEGG Orthology (KO) > Brite Hierarchies > Protein families: genetic information processing > Chaperones and folding catalysts
Chaperones and folding catalysts > Heat shock proteins > HSP70 / DNAK

The ortholog described above: heat shock 70kDa protein 13
KEGG ortholog K09491
Symbol: HSPA13, STCH

Genes in model organisms:
Homo sapiens (human): HSPA13
Mus musculus (house mouse): Hspa13
Caenorhabditis elegans (nematode): stc-1
Rattus norvegicus (rat): Hspa13
Danio rerio (zebrafish): hspa13

Cross-references:
TC: 1.A.33

References:
Grizenkova J et al. Overexpression of the Hspa13 (Stch) gene reduces prion disease incubation time in mice. Proc Natl Acad Sci U S A 109:13722-7 (2012) doi:10.1073/pnas.1208917109
